Reaction catalysed:
- [(1->2)-beta-D-mannosyl](n) + GDP-alpha-D-mannose = [(1->2)-beta-D-mannosyl](n+1) + GDP + H(+)
Rhea reactions: [(1->2)-beta-D-mannosyl](n) + GDP-alpha-D-mannose = [(1->2)-beta-D-mannosyl](n+1) + GDP + H(+) (RHEA:61620)

This is EC 2.4.1.374, beta-1,2-mannooligosaccharide synthase.
Class: Transferases (EC 2.-.-.-) > Glycosyltransferases (EC 2.4.-.-) > Hexosyltransferases (EC 2.4.1.-)
Comments:
- The enzyme, characterized from Leishmania parasites, is involved in synthesis of mannogen, a beta-(1->2)-mannan oligosaccharide used by the organisms as a carbohydrate reserve.
